MMP7: innate immunity interactions
Curated in InnateDB. Organism: Homo sapiens.

- Cleavage reaction involving DEFA1 and MMP7 (cleavage reaction; MMP7 as enzyme, DEFA1 as enzyme target). protease assay, PMID 19181662
- Cleavage reaction involving DEFB1 and MMP7 (cleavage reaction; MMP7 as enzyme, DEFB1 as enzyme target). protease assay, PMID 19181662
- Cleavage reaction involving DEFB4A and MMP7 (cleavage reaction; MMP7 as enzyme, DEFB4A as enzyme target). protease assay, PMID 19181662
- Cleavage reaction involving MMP7 and Defb1 (cleavage reaction; MMP7 as enzyme, Defb1 as enzyme target). protease assay, PMID 19181662
- Cleavage reaction involving MMP7 and Defb2 (cleavage reaction; MMP7 as enzyme, Defb2 as enzyme target). protease assay, PMID 19181662